Pathway: L-tryptophan biosynthesis
Organism: Exiguobacterium artemiae (strain DSM 17290 / CCUG 55495 / CIP 109462 / JCM 13490 / 255-15) (Exiguobacterium sibiricum)

Class: Amino-acid biosynthesis

Sub-pathway: L-tryptophan from chorismate
Step 2 of 5: Anthranilate phosphoribosyltransferase, gene trpD (Exig_0924), UniProt B1YLS1, EC 2.4.2.18
  N-(5-phospho-beta-D-ribosyl)anthranilate + diphosphate = 5-phospho-alpha-D-ribose 1-diphosphate + anthranilate [RHEA:11768]
  Cofactors: Mg(2+)
  Function: Catalyzes the transfer of the phosphoribosyl group of 5-phosphorylribose-1-pyrophosphate (PRPP) to anthranilate to yield N-(5'-phosphoribosyl)-anthranilate (PRA).
  Evidence for the pathway: by sequence model
Step 4 of 5: Indole-3-glycerol phosphate synthase, gene trpC (Exig_0925), UniProt B1YLS2, EC 4.1.1.48
  1-(2-carboxyphenylamino)-1-deoxy-D-ribulose 5-phosphate + H(+) = (1S,2R)-1-C-(indol-3-yl)glycerol 3-phosphate + CO2 + H2O [RHEA:23476]
  Evidence for the pathway: by sequence model
Step 5 of 5: Tryptophan synthase beta chain, gene trpB (Exig_0927), UniProt B1YLS4, EC 4.2.1.20
  (1S,2R)-1-C-(indol-3-yl)glycerol 3-phosphate + L-serine = D-glyceraldehyde 3-phosphate + L-tryptophan + H2O [RHEA:10532]
  Cofactors: pyridoxal 5'-phosphate
  Function: The beta subunit is responsible for the synthesis of L-tryptophan from indole and L-serine.
  Evidence for the pathway: by sequence model
